N-acetylmuramate degradation in Edwardsiella ictaluri (strain 93-146)

Class: Amino-sugar metabolism

Member: N-acetylmuramic acid 6-phosphate etherase, gene murQ (NT01EI_0995), UniProt C5BBH3, EC 4.2.1.126
  N-acetyl-D-muramate 6-phosphate + H2O = N-acetyl-D-glucosamine 6-phosphate + (R)-lactate [RHEA:26410]
  Evidence for the pathway: by sequence model
